MNXR120364: reaction in the MetaNetX namespace

Reaction: 1,2-dihydro-beta-NADP = NADPH
Mass and charge balanced.
Compounds:
- 1,2-dihydro-beta-NADP (MNXM162728; chebi:88137), C21H26N7O17P3, charge -4, SMILES NC(=O)C1=CC=CN([C@@H]2O[C@H](COP(=O)([O-])OP(=O)([O-])OC[C@H]3O[C@@H](N4C=NC5=C4N=CN=C5N)[C@H](OP(=O)([O-])[O-])[C@@H]3O)[C@@H](O)[C@H]2O)C1
- NADPH (MNXM738702; chebi:57783), C21H26N7O17P3, charge -4, SMILES NC(=O)C1=CN([C@@H]2O[C@H](COP(=O)([O-])OP(=O)([O-])OC[C@H]3O[C@@H](N4C=NC5=C4N=CN=C5N)[C@H](OP(=O)([O-])[O-])[C@@H]3O)[C@@H](O)[C@H]2O)C=CC1

The same reaction in each source database:
- MetaCyc RXN-16765: NADPH => 1,2-dihydro-beta-NADP
- ModelSEED rxn46303: NADPH = 1,2-dihydro-beta-NADP
